RHEA:52440: phosphatidyl-myo-inositol dimannoside synthase

Enzyme classification: EC 2.4.1.346, phosphatidyl-myo-inositol dimannoside synthase
Equation: a 1,2-diacyl-sn-glycero-3-phospho-[alpha-D-mannopyranosyl-(1<->6)-D-myo-inositol] + GDP-alpha-D-mannose = a 2,6-O-bis(alpha-D-mannopyranosyl)-1-phosphatidyl-1D-myo-inositol + GDP + H(+)
Left side:
- a 1,2-diacyl-sn-glycero-3-phospho-[alpha-D-mannopyranosyl-(1<->6)-D-myo-inositol] [2-O-(α-D-mannopyranosyl)-1-phosphatidyl-1D-myo-inositol(1−)]: CHEBI:87673; formula C17H26O18PR2, charge -1; SMILES *C(=O)OC[C@H](COP(=O)([O-])O[C@H]1[C@H](O)[C@@H](O)[C@H](O)[C@@H](O)[C@H]1O[C@H]1O[C@H](CO)[C@@H](O)[C@H](O)[C@@H]1O)OC(*)=O
- GDP-alpha-D-mannose [GDP-α-D-mannose(2−)]: CHEBI:57527; formula C16H23N5O16P2, charge -2; SMILES Nc1nc2c(ncn2[C@@H]2O[C@H](COP(=O)([O-])OP(=O)([O-])O[C@H]3O[C@H](CO)[C@@H](O)[C@H](O)[C@@H]3O)[C@@H](O)[C@H]2O)c(=O)[nH]1
Right side:
- a 2,6-O-bis(alpha-D-mannopyranosyl)-1-phosphatidyl-1D-myo-inositol [2,6-O-bis(α-D-mannopyranosyl)-1-phosphatidyl-1D-myo-inositol(1−)]: CHEBI:136624; formula C23H36O23PR2, charge -1; SMILES *C(=O)OC[C@H](COP(=O)([O-])O[C@@H]1[C@H](O[C@H]2O[C@H](CO)[C@@H](O)[C@H](O)[C@@H]2O)[C@H](O)[C@@H](O)[C@H](O)[C@H]1O[C@H]1O[C@H](CO)[C@@H](O)[C@H](O)[C@@H]1O)OC(*)=O
- GDP [GDP(3−)]: CHEBI:58189; formula C10H12N5O11P2, charge -3; SMILES Nc1nc2c(ncn2[C@@H]2O[C@H](COP(=O)([O-])OP(=O)([O-])[O-])[C@@H](O)[C@H]2O)c(=O)[nH]1
- H(+) [hydron]: CHEBI:15378; formula H, charge 1; SMILES [H+]
Reaction SMILES (left to right): *C(=O)OC[C@H](COP(=O)([O-])O[C@H]1[C@H](O)[C@@H](O)[C@H](O)[C@@H](O)[C@H]1O[C@H]1O[C@H](CO)[C@@H](O)[C@H](O)[C@@H]1O)OC(*)=O.NC1=NC2=C(N=CN2[C@@H]2O[C@H](COP(=O)([O-])OP(=O)([O-])O[C@H]3O[C@H](CO)[C@@H](O)[C@H](O)[C@@H]3O)[C@@H](O)[C@H]2O)C(=O)N1>>*C(=O)OC[C@H](COP(=O)([O-])O[C@@H]1[C@H](O[C@H]2O[C@H](CO)[C@@H](O)[C@H](O)[C@@H]2O)[C@H](O)[C@@H](O)[C@H](O)[C@H]1O[C@H]1O[C@H](CO)[C@@H](O)[C@H](O)[C@@H]1O)OC(*)=O.NC1=NC2=C(N=CN2[C@@H]2O[C@H](COP(=O)([O-])OP(=O)([O-])[O-])[C@@H](O)[C@H]2O)C(=O)N1.[H+]
Status: approved, chemically balanced.

Enzymes curated in Swiss-Prot (4 proteins, 4 organisms):
- Mycolicibacterium smegmatis (strain ATCC 700084 / mc(2)155) (Mycobacterium smegmatis): pimB, GDP-mannose-dependent alpha-(1-6)-phosphatidylinositol monomannoside mannosyltransferase (A0R043; experimental; PMID:19638342)
- Corynebacterium glutamicum (strain ATCC 13032 / DSM 20300 / JCM 1318 / BCRC 11384 / CCUG 27702 / LMG 3730 / NBRC 12168 / NCIMB 10025 / NRRL B-2784 / 534): pimB, GDP-mannose-dependent monoacylated alpha-(1-6)-phosphatidylinositol monomannoside mannosyltransferase (Q8NNK8; curator inference; PMID:19395496)
- Mycobacterium tuberculosis (strain ATCC 25618 / H37Rv): pimB, GDP-mannose-dependent alpha-(1-6)-phosphatidylinositol monomannoside mannosyltransferase (P9WMZ3; by similarity)
- Mycobacterium tuberculosis (strain CDC 1551 / Oshkosh): pimB, GDP-mannose-dependent alpha-(1-6)-phosphatidylinositol monomannoside mannosyltransferase (P9WMZ2; by similarity)

Literature: PMID:19638342, PMID:19395496, PMID:20843801
